hsa-miR-664b-3p
Homo sapiens, miRTarBase

Content: experimentally tested microRNA to target interactions; genes are those of the organism named

Weak evidence from HITS-CLIP, PMID 19536157 (18):
YWHAH, TENM1, GPBP1, FCMR, VPS53, PARD6B, SEC24A, TADA2A, NCAPG, EN2, SELENOI, TMEM72, UFL1, ZNF264, RBM41, SMIM14, FUT9, SLC5A12

Weak evidence from HITS-CLIP, PMID 21572407 (1):
TSPAN6

Weak evidence from HITS-CLIP, PMID 23313552 (13):
CAMKK2, COX6A1, COX6A1P2, CRAMP1, ITGBL1, SERINC3, SLC6A5, STARD7, STEEP1, TMED4, ZFAND1, ZNF185, ZNF208

Weak evidence from HITS-CLIP, PMID 23824327 (58):
- EPHB1 (EPH receptor B1)
- NLK (nemo like kinase)
- PKIA (cAMP-dependent protein kinase inhibitor alpha)
- LRATD2 (LRAT domain containing 2)
- CD44 (CD44 molecule (IN blood group))
- MEAK7 (MTOR associated protein MEAK7)
- TRAPPC13 (trafficking protein particle complex subunit 13)
- SLC30A6 (solute carrier family 30 member 6)
- EIF4EBP2 (eukaryotic translation initiation factor 4E binding protein 2)
- ZNF514 (zinc finger protein 514)
- MDC1 (mediator of DNA damage checkpoint 1)
- PAK4 (p21 (RAC1) activated kinase 4)
- MAP3K7 (mitogen-activated protein kinase kinase kinase 7)
- CDKN2AIP (CDKN2A interacting protein)
- PDLIM3 (PDZ and LIM domain 3)
- MAPK14 (mitogen-activated protein kinase 14)
- LZIC (leucine zipper and CTNNBIP1 domain containing)
- TNFSF8 (TNF superfamily member 8)
- TBCA (tubulin folding cofactor A)
- SIX6 (SIX homeobox 6)
- CREB1 (cAMP responsive element binding protein 1)
- DPH3 (diphthamide biosynthesis 3)
- TMEM236 (transmembrane protein 236)
- LRP10 (LDL receptor related protein 10)
- RBBP4 (RB binding protein 4, chromatin remodeling factor)
- ZNF616 (zinc finger protein 616)
- ADAMTS8 (ADAM metallopeptidase with thrombospondin type 1 motif 8)
- GTF2H5 (general transcription factor IIH subunit 5)
- AKIP1 (A-kinase interacting protein 1)
- DCP2 (decapping mRNA 2)
- HLA-DRB1 (major histocompatibility complex, class II, DR beta 1)
- ARFGEF2 (ARF guanine nucleotide exchange factor 2)
- FAAP24 (FA core complex associated protein 24)
- GPR26 (G protein-coupled receptor 26)
- YAE1 (YAE1 maturation factor of ABCE1)
- PNRC1 (proline rich nuclear receptor coactivator 1)
- PCLAF (PCNA clamp associated factor)
- SHMT1 (serine hydroxymethyltransferase 1)
- MAP3K2 (mitogen-activated protein kinase kinase kinase 2)
- NAV2 (neuron navigator 2)
- CHD4 (chromodomain helicase DNA binding protein 4)
- FAM13B (family with sequence similarity 13 member B)
- ZBTB7A (zinc finger and BTB domain containing 7A)
- APP (amyloid beta precursor protein)
- APPL1 (adaptor protein, phosphotyrosine interacting with PH domain and leucine zipper 1)
- FBXW8 (F-box and WD repeat domain containing 8)
- ZNF362 (zinc finger protein 362)
- PRDM10 (PR/SET domain 10)
- MDGA2 (MAM domain containing glycosylphosphatidylinositol anchor 2)
- MIEF1 (mitochondrial elongation factor 1)
- SETD5 (SET domain containing 5)
- WWC2 (WW and C2 domain containing 2)
- AZI2 (5-azacytidine induced 2)
- PPP2R1B (protein phosphatase 2 scaffold subunit Abeta)
- SLC41A1 (solute carrier family 41 member 1)
- ZCCHC2 (zinc finger CCHC-type containing 2)
- CDK13 (cyclin dependent kinase 13)
- SAMD12 (sterile alpha motif domain containing 12)

Weak evidence from HITS-CLIP, PMID 27418678 (10):
ACER3 BASP1 CYFIP2 DMXL1 FZD2 GSKIP REEP5 SEMA3E TMEM233 UQCRFS1

Weak evidence from HITS-CLIP, PMID 28735896 (1):
- MAML3 (mastermind like transcriptional coactivator 3)

Weak evidence from PAR-CLIP, PMID 20371350 (9):
FANCF GLO1 HSPA1B MAP3K21 MSL2 RCC2 RO60 ZCCHC14 ZNF107

Weak evidence from PAR-CLIP, PMID 21572407 (7):
BRAP, CALM1, FBXW7, MAPK6, PHIP, RSRC1, SLC35D4

Weak evidence from PAR-CLIP, PMID 22012620 (14):
ANKRD50 MDM2 MPZL3 NDFIP2 SYNM PPIL3 MAGEL2 ZNF331 ACSS3 CCDC25 TPR TMLHE PLEK SSC5D

Weak evidence from PAR-CLIP, PMID 22100165 (11):
SANBR, PRKAA2, MED21, BTD, ANKRD17, LBR, DEK, CRACD, PGLS, SMIM10, DIP2C-AS1

Weak evidence from PAR-CLIP, PMID 22291592 (2):
IPO7 ARL6IP6

Weak evidence from PAR-CLIP, PMID 23446348 (4):
AKAP8, INSYN1, RAN, ZNF507

Weak evidence from PAR-CLIP, PMID 23592263 (6):
- KLF10 (KLF transcription factor 10)
- OLIG3 (oligodendrocyte transcription factor 3)
- RNF11 (ring finger protein 11)
- SMIM12 (small integral membrane protein 12)
- SPTY2D1 (SPT2 chromatin protein domain containing 1)
- TGOLN2 (trans-golgi network protein 2)

Weak evidence from PAR-CLIP, PMID 24398324 (2):
- RBM12B (RNA binding motif protein 12B)
- SNRPB2 (small nuclear ribonucleoprotein polypeptide B2)

Weak evidence from PAR-CLIP, PMID 26701625 (2):
DDAH1, RNASEL

Weak evidence from PAR-CLIP, PMID 27292025 (4):
- TAF8 (TATA-box binding protein associated factor 8)
- TMEM63C (transmembrane protein 63C)
- ZBTB34 (zinc finger and BTB domain containing 34)
- EIF2S3 (eukaryotic translation initiation factor 2 subunit gamma)
